hypothetical protein (PA1766)

Organism: Pseudomonas aeruginosa PAO1
Location: Cytoplasmic
Specific function: ATP binding, metal ion binding, catalytic activity

Gene Ontology
Function: ATP binding; metal ion binding; catalytic activity